SEA 0400
Canis lupus familiaris, Comparative Toxicogenomics Database, MeSH C430918

Interactions in context:
- SEA 0400 inhibits the reaction [SLC8A1 protein results in increased uptake of Calcium] (PMID 14660663)
